Pathway figure: Advances in sarcoma diagnostics and treatment
Paper: Advances in sarcoma diagnostics and treatment. Amanda R Dancsok, et al. Oncotarget. 2017 Jan 24;8(4):7068-7093. PMC5351692, Figure 1
Automatic matches of the figure's words to Homo sapiens gene names (unchecked): EGF, SHH, SMO, PTEN, BAD, APC, GLI1, GLI2, GSK3A, CTNNB1, HIF1A, MDM2, MTOR

Caption: Details of Wnt, Notch, Receptor Tyrosine Kinase, Hedgehog, MDM2, and mTOR signaling pathways, including common regulators and pathway interactions. Hsp90 protein clients also depicted. Boxes indicate the specific agents described in this review that have seen progress in the past year.
